ANAPC16: pathway-derived functional interactions
Reactome functional interaction network. Organism: Homo sapiens.

ANAPC16 acts on [catalysis, inhibition, same complex, shared input] CDK2.
ANAPC16 acts on [catalysis, same complex, shared input] RPS27A, UBA52, UBB, UBC.
ANAPC16 acts on [catalysis] CDC6, CDT1, GMNN.
ANAPC16 acts on and is acted on by [catalysis, same complex, shared input] ANAPC1, ANAPC10, ANAPC11, ANAPC15, ANAPC2, ANAPC4, ANAPC5, ANAPC7, BUB1B, BUB3, CDC16, CDC20, CDC23, CDC26, CDC27, CDK1, MAD2L1, UBE2C, UBE2D1, UBE2E1, UBE2S.
ANAPC16 acts on and is inhibited (-) by [activation, inhibition, same complex, shared input] EHMT1, EHMT2.
ANAPC16 acts on and is inhibited (-) by [activation, inhibition] VENTX.
ANAPC16 is acted on by [catalysis, same complex, shared input] CCNB1, PLK1.
ANAPC16 is acted on by [catalysis] ADRM1, PSMA1, PSMA2, PSMA3, PSMA4, PSMA5, PSMA6, PSMA7, PSMB1, PSMB2, PSMB3, PSMB4, PSMB5, PSMB6, PSMB7, PSMC1, PSMC2, PSMC3, PSMC4, PSMC5, PSMC6, PSMD1, PSMD11, PSMD12, PSMD13, PSMD14, PSMD2, PSMD3, PSMD6, PSMD7, PSMD8, SEM1.
ANAPC16 is functionally linked, without direction, to [same complex, shared input] AURKA, AURKB, FZR1, NEK2, PTTG1, RB1, SKP2.
ANAPC16 is functionally linked, without direction, to [same reaction] CEBPB, NFKB1, RELA.
ANAPC16 is inhibited by (-) [inhibition] CDKN1A, CDKN1B.